dTDP-4-dehydrorhamnose 3,5-epimerase (rfbC, PA5164); also called Thymidine diphospho-4-keto-rhamnose 3,5-epimerase, dTDP-4-keto-6-deoxyglucose 3,5-epimerase, dTDP-6-deoxy-D-xylo-4-hexulose 3,5-epimerase, dTDP-L-rhamnose synthase

Organism: Pseudomonas aeruginosa PAO1
General function: Involved in dTDP-4-dehydrorhamnose 3,5-epimerase activity
Specific function: Catalyzes the epimerization of the C3' and C5'positions of dTDP-6-deoxy-D-xylo-4-hexulose, forming dTDP-6-deoxy-L-lyxo-4- hexulose

Reactions:
dTDP-4-dehydro-6-deoxy-D-glucose => dTDP-4-dehydro-beta-L-rhamnose
4,6-Dideoxy-4-oxo-dTDP-D-glucose <=> dTDP-4-dehydro-6-deoxy-β-L-mannose

Metabolites:
4,6-Dideoxy-4-oxo-dTDP-D-glucose; dTDP-4-Dehydro-6-deoxy-L-mannose

Gene Ontology:
Function: catalytic activity; dTDP-4-dehydrorhamnose 3,5-epimerase activity; isomerase activity; racemase and epimerase activity; racemase and epimerase activity, acting on carbohydrates and derivatives
Process: lipid biosynthetic process; lipid metabolic process; lipopolysaccharide biosynthetic process; metabolic process; primary metabolic process